phosphatidylcholine biosynthesis VII (MetaCyc pathway; reactions matched in BKMS-react)

1. acyl-CoA + 1-acyl-sn-glycero-3-phosphocholine = CoA + 1,2-diacyl-sn-glycero-3-phosphocholine
   enzyme: 1-acylglycerophosphocholine O-acyltransferase (EC 2.3.1.23) [Homo sapiens LPCAT4, MBOAT1, MBOAT2, LPCAT3, LPCAT1, LPCAT2, PRDX6; Mus musculus Lpcat4, Mboat1, Mboat2, Lpcat3, Lpcat1, Lpcat2, Prdx6; Saccharomyces cerevisiae S288C ALE1, SLC1; Arabidopsis thaliana LPEAT1, LPEAT2, LPCAT1, LPCAT2]
   note: natural substrates
   ids: KEGG R01318; MetaCyc 2.3.1.23-RXN; SABIO-RK 1532; BRENDA BR44022,BS454311
2. acyl-CoA + glycerophosphocholine = CoA + 1-acyl-sn-glycero-3-phosphocholine
   enzyme:  (EC 2.3.1); glycerophosphocholine O-acyltransferase (EC 2.3.1.B36)
   note: natural substrates, generic
   ids: MetaCyc RXN-15380; BRENDA BS434605
Gene names in square brackets are Swiss-Prot proteins with that EC number.